CPP1 (SGD:S000000220)
GO-CAM causal activity model. Organism: Saccharomyces cerevisiae S288C.

Annotated activities:
- CPP1 has no recorded biological process [no data found: GO_REF:0000015]
- CPP1 has no recorded molecular function [no data found: GO_REF:0000015]
Other statements:
- CPP1 (located in cellular bud membrane) [direct assay: PMID 12514182]
- CPP1 (located in mating projection membrane) [direct assay: PMID 12514182]
- CPP1 (located in plasma membrane) [direct assay: PMID 12514182]